MNXR149671: reaction in the MetaNetX namespace

Reaction: (S)-nicotine (MNXM727560) = nornicotine (MNXM738481)
Not balanced or not checked.
Compounds:
- (S)-nicotine (MNXM727560; chebi:59806), C10H15N2, charge 1, SMILES C[NH+]1CCC[C@H]1C1=CN=CC=C1
- nornicotine (MNXM738481; chebi:189656), C9H13N2, charge 1, SMILES C1=CC(C2CCC[NH2+]2)=CN=C1

The same reaction in each source database:
- KEGG R06738: Nicotine <=> Nornicotine
